Organism: Streptococcus pneumoniae (strain Taiwan19F-14)

Sub-pathway: chorismate from D-erythrose 4-phosphate and phosphoenolpyruvate
Step 2 of 7: 3-dehydroquinate synthase, gene aroB (SPT_0898), UniProt C1CQY0, EC 4.2.3.4
  7-phospho-2-dehydro-3-deoxy-D-arabino-heptonate = 3-dehydroquinate + phosphate [RHEA:21968]
  Cofactors: Co(2+), Zn(2+), NAD(+)
  Location: Cytoplasm
  Evidence for the pathway: by sequence model
Step 3 of 7: 3-dehydroquinate dehydratase, gene aroD (SPT_0896), UniProt C1CQX8, EC 4.2.1.10
  3-dehydroquinate = 3-dehydroshikimate + H2O [RHEA:21096]
  Function: Involved in the third step of the chorismate pathway, which leads to the biosynthesis of aromatic amino acids. Catalyzes the cis-dehydration of 3-dehydroquinate (DHQ) and introduces the first double bond of the aromatic ring to yield 3-dehydroshikimate.
  Evidence for the pathway: by sequence model
Step 4 of 7: Shikimate dehydrogenase (NADP(+)), gene aroE (SPT_0897), UniProt C1CQX9, EC 1.1.1.25
  shikimate + NADP(+) = 3-dehydroshikimate + NADPH + H(+) [RHEA:17737]
  Function: Involved in the biosynthesis of the chorismate, which leads to the biosynthesis of aromatic amino acids. Catalyzes the reversible NADPH linked reduction of 3-dehydroshikimate (DHSA) to yield shikimate (SA).
  Evidence for the pathway: by sequence model
Step 6 of 7: 3-phosphoshikimate 1-carboxyvinyltransferase, gene aroA (SPT_0902), UniProt C1CQY4, EC 2.5.1.19
  3-phosphoshikimate + phosphoenolpyruvate => 5-O-(1-carboxyvinyl)-3-phosphoshikimate + phosphate [RHEA:21256]
  Location: Cytoplasm
  Function: Catalyzes the transfer of the enolpyruvyl moiety of phosphoenolpyruvate (PEP) to the 5-hydroxyl of shikimate-3-phosphate (S3P) to produce enolpyruvyl shikimate-3-phosphate and inorganic phosphate.
  Evidence for the pathway: by sequence model
Step 7 of 7: Chorismate synthase, gene aroC (SPT_0899), UniProt C1CQY1, EC 4.2.3.5
  5-O-(1-carboxyvinyl)-3-phosphoshikimate = chorismate + phosphate [RHEA:21020]
  Cofactors: FMNH2
  Function: Catalyzes the anti-1,4-elimination of the C-3 phosphate and the C-6 proR hydrogen from 5-enolpyruvylshikimate-3-phosphate (EPSP) to yield chorismate, which is the branch point compound that serves as the starting substrate for the three terminal pathways of aromatic amino acid biosynthesis. This reaction introduces a second double bond into the aromatic ring system.
  Evidence for the pathway: by sequence model

Pathway: chorismate biosynthesis (metabolic intermediate biosynthesis) in Streptococcus pneumoniae (strain Taiwan19F-14).
